A KEGG ortholog group

[Pathways]
Ribosome biogenesis in eukaryotes (map03008)

[Functional classification]
KEGG Orthology (KO) > Brite Hierarchies > Protein families: genetic information processing > Ribosome biogenesis
Ribosome biogenesis > Eukaryotic type > 90S particles > U3 small nucleolar RNA-associated proteins

The ortholog described above: U3 small nucleolar RNA-associated protein 10
KEGG ortholog K14550
Symbol: UTP10, HEATR1

[Genes in model organisms]
Homo sapiens (human): HEATR1
Mus musculus (house mouse): Heatr1
Drosophila melanogaster (fruit fly): l(2)k09022
Caenorhabditis elegans (nematode): toe-1
Saccharomyces cerevisiae (budding yeast): UTP10
Arabidopsis thaliana (thale cress): AT3G06530
Rattus norvegicus (rat): Heatr1
Danio rerio (zebrafish): heatr1
Schizosaccharomyces pombe (fission yeast): utp10
Oryza sativa japonica (Japanese rice): 4336577

[References]
Dragon F et al. A large nucleolar U3 ribonucleoprotein required for 18S ribosomal RNA biogenesis. Nature 417:967-70 (2002) PMID:12068309
Prieto JL and McStay B. Recruitment of factors linking transcription and processing of pre-rRNA to NOR chromatin is UBF-dependent and occurs independent of transcription in human cells. Genes Dev 21:2041-54 (2007) PMID:17699751
